Candidate Homo sapiens genes, from OCR of the figure and alias matching: FAS, IGF1, MTOR, BAX, APAF1, MLKL
Candidate Mus musculus genes, from OCR of the figure and alias matching: Fas, Mtor, Bax, Apaf1, Mlkl

Caption: Three modes of programmed cell death. Apoptosis, a programmed form of nonlytic cell death, can induce the activation of effector caspases via a variety of upstream signals. In the so-called “intrinsic cell death pathway,” the P53 expression mediated by DNA damage triggers the production of Bax, a kind of pro-apoptotic protein, which can act to permeabilize the outer membranes of the mitochondria, releasing cytochrome c, which results in the oligomerization of an adapter protein, APAF1. APAF1 then binds to and activates the initiator caspase, caspase-9, and apoptosome forms. Bcl-2 protein family has anti-apoptotic activity. In the extrinsic cell death pathway, normally, caspase 8 can trigger apoptosis by classical caspase cascade. In the presence of caspase 8 inhibition, necroptosis is activated by the phosphorylation of RIP1 and RIP3, and then necrosome forms, which may activate the executioner of necroptosis, MLKL, leading to necroptosis. Autophagy can be induced in response to environmental signals including amino acids, hormones, and energy consumption. The best-characterized regulatory protein, mTOR, can act to inhibit autophagy. The Class III PI3K complex contributes to membrane expansion, resulting in the formation of a closed double-membrane structure, the autophagosome, which fuses with a lysosome to form an autolysosome.
Paper: Necroptosis Signaling Pathways in Stroke: From Mechanisms to Therapies. Huang Jun-Long, et al. Curr Neuropharmacol. 2018 Nov;16(9):1327-1339. PMC6251040, F1
Pathway figure: Three modes of programmed cell death
